A human signalling or metabolic network element (an asterisk marks a variant)

[Definition]
AML1-ETO -| CEBPA => PER2

[Steps]
1. AML1-ETO (RUNX1*) inhibits CEBPA.
2. CEBPA induces expression of PER2.

[Variants]
- 861v2 (AML1-ETO)  AML1-ETO fusion

[Genes]
- RUNX1; runt related transcription factor 1 (GeneID 861)
- CEBPA; CCAAT/enhancer binding protein alpha (GeneID 1050)
- PER2; period circadian clock 2 (GeneID 8864)

This network is AML1-ETO fusion to CEBPA-mediated transcription.
KEGG network element N00111, Homo sapiens
Type: Variant

[Network maps]
- Acute myeloid leukemia (nt06275)
- Transcription (cancer) (nt06240)

[Pathways]
- Acute myeloid leukemia (hsa05221)

[Diseases]
- Acute myeloid leukemia (H00003)

[References]
- Scandura JM et al. Transcription factor fusions in acute leukemia: variations on a theme. Oncogene 21:3422-44 (2002) doi:10.1038/sj.onc.1205315
- Lutterbach B and Hiebert SW. Role of the transcription factor AML-1 in acute leukemia and hematopoietic differentiation. Gene 245:223-35 (2000) doi:10.1016/S0378-1119(00)00014-7
- Koschmieder S et al. Dysregulation of the C/EBPalpha differentiation pathway in human cancer. J Clin Oncol 27:619-28 (2009) doi:10.1200/JCO.2008.17.9812
- Gery S et al. Transcription profiling of C/EBP targets identifies Per2 as a gene implicated in myeloid leukemia. Blood 106:2827-36 (2005) doi:10.1182/blood-2005-01-0358
